Ortholog: reactive oxygen species modulator 1
KEGG ortholog K28624
Symbol: ROMO1, MGR2

## Genes in model organisms
- Homo sapiens (human): ROMO1
- Drosophila melanogaster (fruit fly): CG6878
- Arabidopsis thaliana (thale cress): AT3G07910
- Rattus norvegicus (rat): Romo1
- Oryza sativa japonica (Japanese rice): 107279222
